EC 2.7.6.5: GTP diphosphokinase (BRENDA) (part 2 of 2)
Reaction: ATP + GTP = AMP + guanosine 3'-diphosphate 5'-triphosphate

Protein in Mycolicibacterium smegmatis: studied in [Murdeshwar 2012]
Substrates and products in Mycolicibacterium smegmatis: ATP + GDP -> AMP + guanosine 3',5'-bis-diphosphate (the enzyme utilizes GDP less efficiently than GTP) [Murdeshwar 2012]; ATP + GTP -> AMP + guanosine 3'-diphosphate 5'-triphosphate (the enzyme uses GTP approximately twice as well as GDP) [Murdeshwar 2012]; the enzyme also possesses a potent Mn2+-dependent guanosine tetraphosphate hydrolysis activity, with complete hydrolysis to GDP and diphosphate [Murdeshwar 2012]
Metals and ions in Mycolicibacterium smegmatis: Mg2+ (the enzyme exploits a single Mg2+ ion to catalyze guanosine 3'-diphosphate 5'-triphosphate synthesis) [Murdeshwar 2012]
Inhibitors (-) in Mycolicibacterium smegmatis: Mg2+ (the enzyme shows a marked decrease in guanosine tetraphosphate synthesis activity with increasing Mg2+ ion concentration) [Murdeshwar 2012]
KM in Mycolicibacterium smegmatis: 1.163 mM for GTP (in 50 mM HEPES, pH 7.5, at 37°C) [Murdeshwar 2012]; 1.532 mM for GDP (in 50 mM HEPES, pH 7.5, at 37°C) [Murdeshwar 2012]
kcat in Mycolicibacterium smegmatis: 73 s-1 for GDP (in 50 mM HEPES, pH 7.5, at 37°C) [Murdeshwar 2012]; 127 s-1 for GTP (in 50 mM HEPES, pH 7.5, at 37°C) [Murdeshwar 2012]
pI in Mycolicibacterium smegmatis: 8.1 (calculated from amino acid sequence) [Murdeshwar 2012]
Cloning in Mycolicibacterium smegmatis: expressed in Escherichia coli BL21(DE3) cells [Murdeshwar 2012]
Purification in Mycolicibacterium smegmatis: Ni-NTA column chromatography, and gel filtration [Murdeshwar 2012]
Renaturation in Mycolicibacterium smegmatis: the purified enzyme is renatured by stepwise dialysis in buffers containing sequentially decreasing concentrations of urea (50mM Tris-HCl, pH 7.9 at 4°C, 150 mM NaCl, 100 mM imidazole, and 4 M, 2 M, and 0 M urea, in that order) [Murdeshwar 2012]
Names used in Mycolicibacterium smegmatis: (p)ppGpp synthetase [Murdeshwar 2012]; Rel [Murdeshwar 2012]

Protein in Geobacillus stearothermophilus: 2 different enzymes: (p)ppGpp synthetase I, (p)ppGpp synthetase II [Fehr 1981]
Natural substrates and products in Geobacillus stearothermophilus: ATP + GTP -> AMP + guanosine 3'-diphosphate 5'-triphosphate [Fehr 1981]; (p)ppGpp synthetase II is responsible for (p)ppGpp accumulation during carbon source downshift [Fehr 1981]
Activators (+) in Geobacillus stearothermophilus: (p)ppGpp synthetase II does not [Fehr 1981]; mRNA ((p)ppGpp synthetase II does not) [Fehr 1981]
Inhibitors (-) in Geobacillus stearothermophilus: tetracycline (not (p)ppGpp synthetase II) [Fehr 1981]; Thiostrepton (not (p)ppGpp synthetase II) [Fehr 1981]
KM in Geobacillus stearothermophilus: 0.05 mM for ATP (synthetase II, pH 7.8, 37°C) [Fehr 1981]; 2 mM for ATP (synthetase I, pH 7.8, 37°C) [Fehr 1981]
Localisation in Geobacillus stearothermophilus: cytosol ((p)ppGpp synthetase II) [Fehr 1981]; ribosome ((p)ppGpp synthetase I) [Fehr 1981]
Molecular weight in Geobacillus stearothermophilus: 74000 Da (synthetase II, sucrose density gradient centrifugation) [Fehr 1981]; 86000 Da (synthetase I, sucrose density gradient centrifugation) [Fehr 1981]
Temperature optimum in Geobacillus stearothermophilus: 37 °C (assay at) [Fehr 1981]

Protein in Streptococcus dysgalactiae: subsp. equisimilis [Hogg 2004]
Natural substrates and products in Streptococcus dysgalactiae: ATP + GTP <=> AMP + guanosine 5'-triphosphate 3'-diphosphate (bifunctional enzyme with synthetase and hydrolase activities) [Hogg 2004]
Metals and ions in Streptococcus dysgalactiae: Mg2+ (essential for activation, the enzyme has a single Mg2+ binding site) [Hogg 2004]; Mn2+ (necessary cofactor at the hydrolase active site) [Hogg 2004]
Inhibitors (-) in Streptococcus dysgalactiae: alpha,beta-methylene-ATP [Hogg 2004]
Variants in Streptococcus dysgalactiae: D264G (eliminates detectable synthetase activity without appreciably altering the hydrolase activity) [Hogg 2004]; E323Q (eliminates detectable synthetase activity without appreciably altering the hydrolase activity) [Hogg 2004]
Crystal structure in Streptococcus dysgalactiae: the crystallographic asymmetric unit contains two copies of RelSeq 1-385, two catalytic domains are clearly evident within each monomer, with the hydrolase (residues 5-159) and the synthetase (residues 176-371) domains joined by an overlapping central 3-helix bundle (residues 135-195) [Hogg 2004]
Cloning in Streptococcus dysgalactiae: expression of the N-terminal catalytic fragment (residues 1-385) in Escherichia coli BL21 [Hogg 2004]
Purification in Streptococcus dysgalactiae: the catalytic fragment RelSeq 1-385 [Hogg 2004]
Application in Streptococcus dysgalactiae: drug development (the structural knowledge of the self-regulatory mechanisms for controlling the opposing catalytic activities of RelSeq can be used to design specific inhibitors that interfere with either of the active sites and may have the potential of being developped into powerful antibacterial drugs) [Hogg 2004]
Names used in Streptococcus dysgalactiae: Rel/Spo protein [Hogg 2004]; RelSeq [Hogg 2004]

Protein in Bacillus subtilis 168: yjbM (O31611), relA (O54408), ywaC (P39583) (yjbM (O31611): gene yjbM; relA (O54408): gene relA; ywaC (P39583): gene ywaC) [Kriel 2014]; yjbM (O31611) (gene yjbM) [Steinchen 2015]; relA (O54408) [Pausch 2020]
Natural substrates and products in Bacillus subtilis 168: ATP + GTP -> AMP + guanosine 3'-diphosphate 5'-triphosphate [Kriel 2014, Steinchen 2015]; ATP + GDP -> AMP + guanosine 3'-diphosphate 5'-diphosphate [Steinchen 2015]; guanosine 3'-diphosphate 5'-diphosphate + H2O -> GDP + diphosphate [Steinchen 2015]; guanosine 3'-diphosphate 5'-triphosphate + H2O -> GTP + diphosphate [Steinchen 2015]
Substrates and products in Bacillus subtilis 168: the enzyme is bifunctional showing synthase activity forming ppGpp and pppGpp, and hydrolase activity with the two compounds resulting in formation of GTP or GDP and diphosphate [Steinchen 2015]

Protein in Mycobacterium tuberculosis ATCC 25618: relA (P9WHG9) (gene relA) [Weiss 2013]
Natural substrates and products in Mycobacterium tuberculosis ATCC 25618: ATP + GDP -> AMP + guanosine 3'-diphosphate 5'-diphosphate [Weiss 2013]; ATP + GTP -> AMP + guanosine 3'-diphosphate 5'-triphosphate [Weiss 2013]; guanosine 3'-diphosphate 5'-diphosphate + H2O -> GDP + diphosphate [Weiss 2013]; guanosine 3'-diphosphate 5'-triphosphate + H2O -> GTP + diphosphate [Weiss 2013]; the enzyme transfers a diphosphate from ATP to GDP or GTP to synthesize guanosine 3'-diphosphate 5'-diphosphate (ppGpp) and guanosine 3'-diphosphate 5'-triphosphate (pppGpp), respectively. Enzyme RelMtb also encodes a second, distinct catalytic domain that hydrolyzes (p)ppGpp into diphosphate and GDP or GTP [Weiss 2013]

Protein in Mycolicibacterium smegmatis mc(2)155 / ATCC 700084: studied in [Murdeshwar 2012]
Substrates and products in Mycolicibacterium smegmatis mc(2)155 / ATCC 700084: ATP + GDP -> AMP + guanosine 3',5'-bis-diphosphate (the enzyme utilizes GDP less efficiently than GTP) [Murdeshwar 2012]; ATP + GTP -> AMP + guanosine 3'-diphosphate 5'-triphosphate (the enzyme uses GTP approximately twice as well as GDP) [Murdeshwar 2012]; the enzyme also possesses a potent Mn2+-dependent guanosine tetraphosphate hydrolysis activity, with complete hydrolysis to GDP and diphosphate [Murdeshwar 2012]

Protein in Arabidopsis thaliana: RSH3 (Q9SYH1) [Honoki 2018]
Function in Arabidopsis thaliana: physiological function (overexpression of isoform RSH3 cDNA in the rsh2rsh3 mutant background leads to approximately threefold higher ppGpp levels than in wild-type. Upon transition to nitrogen-deficient conditions, the mutant shows reduction of ribulose 1,5-bisphosphate carboxylase/oxygenase (RubisCO) contents, and effective and maximum quantum yield of photosystem II compared with wild-type. The mutant also shows obvious changes in key metabolite levels including some amino acid contents) [Honoki 2018]
Localisation in Arabidopsis thaliana: plastid [Honoki 2018]
Names used in Arabidopsis thaliana: RSH3 [Honoki 2018]

Protein in Saccharopolyspora erythraea: studied in [Jones 1994a]
Substrates and products in Saccharopolyspora erythraea: ATP + GTP -> AMP + guanosine 3'-diphosphate 5'-triphosphate [Jones 1994a]
Source tissue in Saccharopolyspora erythraea: mycelium [Jones 1994a]

Protein in Streptomyces albus: ATCC 21828 [Jones 1994a]
Substrates and products in Streptomyces albus: ATP + GTP -> AMP + guanosine 3'-diphosphate 5'-triphosphate [Jones 1994a]
Source tissue in Streptomyces albus: mycelium [Jones 1994a]

Protein in Streptomyces ambofaciens: ATCC 15155 [Jones 1994a]
Substrates and products in Streptomyces ambofaciens: ATP + GTP -> AMP + guanosine 3'-diphosphate 5'-triphosphate [Jones 1994a]
Source tissue in Streptomyces ambofaciens: mycelium [Jones 1994a]

Protein in Streptomyces anulatus: ATCC 11523 [Jones 1994a]
Substrates and products in Streptomyces anulatus: ATP + GTP -> AMP + guanosine 3'-diphosphate 5'-triphosphate [Jones 1994a]
Source tissue in Streptomyces anulatus: mycelium [Jones 1994a]

Protein in Streptomyces coelicolor: A3 [Jones 1994a]
Substrates and products in Streptomyces coelicolor: ATP + GTP -> AMP + guanosine 3'-diphosphate 5'-triphosphate [Jones 1994a]
Source tissue in Streptomyces coelicolor: mycelium [Jones 1994a]

Protein in Streptomyces fradiae: UC8306 [Jones 1994a]
Substrates and products in Streptomyces fradiae: ATP + GTP -> AMP + guanosine 3'-diphosphate 5'-triphosphate [Jones 1994a]
Source tissue in Streptomyces fradiae: mycelium [Jones 1994a]

Protein in Streptomyces glaucescens: ETH 22794 [Jones 1994a]
Substrates and products in Streptomyces glaucescens: ATP + GTP -> AMP + guanosine 3'-diphosphate 5'-triphosphate [Jones 1994a]
Source tissue in Streptomyces glaucescens: mycelium [Jones 1994a]

Protein in Streptomyces lividans: TK24 [Jones 1994a]
Substrates and products in Streptomyces lividans: ATP + GTP -> AMP + guanosine 3'-diphosphate 5'-triphosphate [Jones 1994a]
Source tissue in Streptomyces lividans: mycelium [Jones 1994a]

Protein in Streptomyces parvulus: ATCC 12434 [Jones 1994a]
Substrates and products in Streptomyces parvulus: ATP + GTP -> AMP + guanosine 3'-diphosphate 5'-triphosphate [Jones 1994a]
Source tissue in Streptomyces parvulus: mycelium [Jones 1994a]

Protein in Streptomyces fradiae UC8306: UC8306 [Jones 1994a]
Substrates and products in Streptomyces fradiae UC8306: ATP + GTP -> AMP + guanosine 3'-diphosphate 5'-triphosphate [Jones 1994a]

Protein in Streptomyces glaucescens ETH 22794: ETH 22794 [Jones 1994a]
Substrates and products in Streptomyces glaucescens ETH 22794: ATP + GTP -> AMP + guanosine 3'-diphosphate 5'-triphosphate [Jones 1994a]

Protein in Streptomyces lividans TK24: TK24 [Jones 1994a]
Substrates and products in Streptomyces lividans TK24: ATP + GTP -> AMP + guanosine 3'-diphosphate 5'-triphosphate [Jones 1994a]

Protein in Escherichia coli MRE 600: MRE 600 [Knutsson Jenvert 2005]
Natural substrates and products in Escherichia coli MRE 600: ATP + GTP <=> AMP + guanosine 5'-triphosphate 3'-diphosphate [Knutsson Jenvert 2005]

References:
[Fehr 1981] Fehr, S.; Richter, D. Stringent response of Bacillus stearothermophilus: evidence for the existence of two distinct guanosine 3,5-polyphosphate synthetases (1981), J. Bacteriol., 145, 68-73.
[Jones 1994a] Jones, G.H. Purification and properties of ATP:GTP 3-pyrophosphotransferase (guanosine pentaphosphate synthetase) from Streptomyces antibioticus (1994), J. Bacteriol., 176, 1475-1481.
[Hogg 2004] Hogg, T.; Mechold, U.; Malke, H.; Cashel, M.; Hilgenfeld, R. Conformational antagonism between opposing active sites in a bifunctional RelA/SpoT homolog modulates (p)ppGpp metabolism during the stringent response [corrected] (2004), Cell, 117, 57-68.
[Knutsson Jenvert 2005] Knutsson Jenvert, R.M.; Holmberg Schiavone, L. Characterization of the tRNA and ribosome-dependent pppGpp-synthesis by recombinant stringent factor from Escherichia coli (2005), FEBS J., 272, 685-695.
[Murdeshwar 2012] Murdeshwar, M.S.; Chatterji, D. MS_RHII-RSD, a dual-function RNase HII-(p)ppGpp synthetase from Mycobacterium smegmatis (2012), J. Bacteriol., 194, 4003-4014.
[Weiss 2013] Weiss, L.A.; Stallings, C.L. Essential roles for Mycobacterium tuberculosis Rel beyond the production of (p)ppGpp (2013), J. Bacteriol., 195, 5629-5638.
[Kriel 2014] Kriel, A.; Brinsmade, S.R.; Tse, J.L.; Tehranchi, A.K.; Bittner, A.N.; Sonenshein, A.L.; Wang, J.D. GTP dysregulation in Bacillus subtilis cells lacking (p)ppGpp results in phenotypic amino acid auxotrophy and failure to adapt to nutrient downshift and regulate biosynthesis genes (2014), J. Bacteriol., 196, 189-201.
[Steinchen 2015] Steinchen, W.; Schuhmacher, J.S.; Altegoer, F.; Fage, C.D.; Srinivasan, V.; Linne, U.; Marahiel, M.A.; Bange, G. Catalytic mechanism and allosteric regulation of an oligomeric (p)ppGpp synthetase by an alarmone (2015), Proc. Natl. Acad. Sci. USA, 112, 13348-13353.
[Honoki 2018] Honoki, R.; Ono, S.; Oikawa, A.; Saito, K.; Masuda, S. Significance of accumulation of the alarmone (p)ppGpp in chloroplasts for controlling photosynthesis and metabolite balance during nitrogen starvation in Arabidopsis (2018), Photosynth. Res., 135, 299-308 .
[Pausch 2020] Pausch, P.; Abdelshahid, M.; Steinchen, W.; Schaefer, H.; Gratani, F.; Freibert, S.; Wolz, C.; Turgay, K.; Wilson, D.; Bange, G. Structural basis for regulation of the opposing (p)ppGpp synthetase and hydrolase within the stringent response orchestrator rel (2020), Cell Rep., 32, 108157 .